Reaction: Diacylglycerol(plasmodium,C18:1,C18:2) (MNXM1092776) + CDP-choline (MNXM1103046) = Phosphatidyl choline(plasmodium,C18:1,C18:2) (MNXM1093831) + CMP (MNXM1103302)
Not balanced or not checked.

The same reaction in each source database:
- BiGG: CMP C9H12N3O8P + H+ + Phosphatidyl choline(plasmodium,C18:1,C18:2) = CDPcholine C14H25N4O11P2 + Diacylglycerol(plasmodium,C18:1,C18:2)

Names: Choline phosphotransferase(C18:1,C18:2)

Source identifiers: BiGG CEPTC_18_1_18_4
MetaNetX MNXR155202
